Reaction: Lys-Pro-Arg-Pro-Tyr-Ile-Leu-NH2 + pyroGlu-Leu-Tyr-Glu + L-asparagine = Neurotensin + H2O
Not balanced or not checked.

The same reaction in each source database:
- SABIO-RK: H2O + Neurotensin = L-Asparagine + Lys-Pro-Arg-Pro-Tyr-Ile-Leu-NH2 + pyroGlu-Leu-Tyr-Glu

Names: meprin A
EC numbers: 3.4.24.18 (meprin A)
Source identifiers: SABIO-RK 14476
MetaNetX MNXR172335
